Threonine and Lysine Metabolism in Klebsiella pneumoniae subsp. pneumoniae MGH 78578
Subsystem of iYL1228, a genome-scale metabolic model of Klebsiella pneumoniae subsp. pneumoniae MGH 78578. It holds 17 reactions and 20 genes.

1. Aspartate kinase (ASPK), EC 2.7.2.4
   L-Aspartate + ATP C10H12N5O13P3 <=> 4-Phospho-L-aspartate + ADP C10H12N5O10P2  (cytosol)
   Genes: lysC or thrA or metL

2. Aspartate-semialdehyde dehydrogenase (ASAD), EC 1.2.1.11
   L-Aspartate 4-semialdehyde + NADP+ + Phosphate <=> 4-Phospho-L-aspartate + H+ + NADPH  (cytosol)
   Genes: asd

3. L-allo-threonine dehydrogenase (ATHRDHr), EC 1.1.1.381
   L-Allo-threonine + NADP+ <=> L-2-Amino-3-oxobutanoate + H+ + NADPH  (cytosol)
   Genes: ydfG

4. Homoserine dehydrogenase (NADPH) (HSDy), EC 1.1.1.3
   L-Homoserine + NADP+ <=> L-Aspartate 4-semialdehyde + H+ + NADPH  (cytosol)
   Genes: metL or thrA

5. Dihydrodipicolinate synthase (DHDPS)
   L-Aspartate 4-semialdehyde + Pyruvate => 2,3-Dihydrodipicolinate + 2 H2O + H+  (cytosol)
   Genes: dapA

6. Dihydrodipicolinate reductase (NADPH) (DHDPRy), EC 1.3.1.26
   2,3-Dihydrodipicolinate + H+ + NADPH => NADP+ + 2,3,4,5-Tetrahydrodipicolinate  (cytosol)
   Genes: dapB

7. Tetrahydrodipicolinate succinylase (THDPS), EC 2.3.1.117
   H2O + Succinyl-CoA + 2,3,4,5-Tetrahydrodipicolinate => CoA + N-Succinyl-2-L-amino-6-oxoheptanedioate  (cytosol)
   Genes: dapD

8. Succinyldiaminopimelate transaminase (SDPTA), EC 2.6.1.17
   2-Oxoglutarate + N-Succinyl-LL-2,6-diaminoheptanedioate <=> L-Glutamate + N-Succinyl-2-L-amino-6-oxoheptanedioate  (cytosol)
   Genes: argD or KPN_01493 or argD

9. Homoserine kinase (HSK), EC 2.7.1.39
   ATP C10H12N5O13P3 + L-Homoserine => ADP C10H12N5O10P2 + H+ + O-Phospho-L-homoserine  (cytosol)
   Genes: thrB

10. Threonine synthase (THRS), EC 4.2.3.1
   H2O + O-Phospho-L-homoserine => Phosphate + L-Threonine  (cytosol)
   Genes: thrC

11. Threonine aldolase (THRA), EC 4.1.2.5, 4.1.2.48
   L-Threonine => Acetaldehyde + Glycine  (cytosol)
   Genes: glyA or ltaE

12. Phospho-L-threonine phosphatase (periplasmic) (PTHRpp), EC 3.1.3
   H2O + L-Threonine O-3-phosphate => Phosphate + L-Threonine  (periplasm)
   Genes: aphA

13. Succinyl-diaminopimelate desuccinylase (SDPDS), EC 3.5.1.18
   H2O + N-Succinyl-LL-2,6-diaminoheptanedioate => LL-2,6-Diaminoheptanedioate + Succinate  (cytosol)
   Genes: dapE

14. Diaminopimelate epimerase (DAPE), EC 5.1.1.7
   LL-2,6-Diaminoheptanedioate <=> Meso-2,6-Diaminoheptanedioate  (cytosol)
   Genes: dapF

15. Diaminopimelate decarboxylase (DAPDC), EC 4.1.1.20
   Meso-2,6-Diaminoheptanedioate + H+ => CO2 + L-Lysine  (cytosol)
   Genes: lysA

16. Lysine decarboxylase (LYSDC), EC 4.1.1.18
   H+ + L-Lysine => 1,5-Diaminopentane + CO2  (cytosol)
   Genes: cadA or ldcC

17. L-allo-Threonine Aldolase (THRA2)
   L-Allo-threonine => Acetaldehyde + Glycine  (cytosol)
   Genes: ltaE or glyA